Phenylethylamine metabolism (PW002027)

Organism: Escherichia coli K-12 MG1655
Source: ECMDB

Reactions of these enzymes among the pathway's metabolites
1. Phenylacetyl-CoA + Oxygen + NADPH + Hydrogen ion <=> 2-(1,2-Epoxy-1,2-dihydrophenyl)acetyl-CoA + Water + NADP; enzyme: Phenylacetic acid degradation protein paaA (paaA), Phenylacetic acid degradation protein paaB (paaB), Phenylacetic acid degradation protein paaC (paaC), Probable phenylacetic acid degradation NADH oxidoreductase paaE (paaE)
2. 2-(1,2-Epoxy-1,2-dihydrophenyl)acetyl-CoA => 2-Oxepin-2(3H)-ylideneacetyl-CoA; enzyme: Probable enoyl-CoA hydratase paaF (paaF), Probable enoyl-CoA hydratase paaG (paaG)
3. 2-Oxepin-2(3H)-ylideneacetyl-CoA + Water <=> 3-Oxo-5,6-dehydrosuberyl-CoA semialdehyde; enzyme: Protein maoC (maoC)
4. 3-Oxo-5,6-dehydrosuberyl-CoA semialdehyde + NADP + Water <=> 3-Oxo-5,6-dehydrosuberyl-CoA + NADPH + Hydrogen ion; enzyme: Protein maoC (maoC)
5. Phenylethylamine + Oxygen + Water => Ammonium + Hydrogen peroxide + Phenylacetaldehyde; enzyme: Primary amine oxidase (tynA)

Proteins
Beta-ketoadipyl-CoA thiolase (paaJ, b1397, P0C7L2); Phenylacetaldehyde dehydrogenase (feaB, b1385, P80668); Phenylacetate-coenzyme A ligase (paaK, b1398, P76085); Phenylacetic acid degradation protein paaA (paaA, b1388, P76077); Phenylacetic acid degradation protein paaB (paaB, b1389, P76078); Phenylacetic acid degradation protein paaC (paaC, b1390, P76079); Primary amine oxidase (tynA, b1386, P46883); Probable 3-hydroxybutyryl-CoA dehydrogenase (paaH, b1395, P76083); Probable enoyl-CoA hydratase paaF (paaF, b1393, P76082); Probable enoyl-CoA hydratase paaG (paaG, b1394, P77467); Probable phenylacetic acid degradation NADH oxidoreductase paaE (paaE, b1392, P76081); Protein maoC (maoC, b1387, P77455)

Metabolites
2-(1,2-Epoxy-1,2-dihydrophenyl)acetyl-CoA; 2-Oxepin-2(3H)-ylideneacetyl-CoA; 3-Hydroxyadipyl-CoA; 3-Oxo-5,6-dehydrosuberyl-CoA; 3-Oxo-5,6-dehydrosuberyl-CoA semialdehyde; Acetyl-CoA; Adenosine monophosphate; Adenosine triphosphate; Ammonium; Benzeneacetic acid; Coenzyme A; Copper; Hydrogen ion; Hydrogen peroxide; NAD; NADH; NADP; NADPH; Oxygen; Phenylacetaldehyde; Phenylacetyl-CoA; Phenylethylamine; Succinyl-CoA; Water